MNXR137516: fatty-acid-synthase---tri-methyl-lignoceric-acid

Reaction: (S)-methylmalonyl-CoA + Tri-methyl behenic acid + 2 NADPH = tetra-methyl-lignoceric-acid + CO2 + 2 NADP(+) + CoA + H2O
Not balanced or not checked.
Compounds:
- (S)-methylmalonyl-CoA (MNXM1107904; chebi:57327), C25H35N7O19P3S, charge -5, SMILES C[C@@H](C(=O)[O-])C(=O)SCCNC(=O)CCNC(=O)[C@H](O)C(C)(C)COP(=O)([O-])OP(=O)([O-])OC[C@H]1O[C@@H](N2C=NC3=C2N=CN=C3N)[C@H](O)[C@@H]1OP(=O)([O-])[O-]
- Tri-methyl behenic acid (MNXM6457; biggM:tmbhn)
- NADPH (MNXM738702; chebi:57783), C21H26N7O17P3, charge -4, SMILES NC(=O)C1=CN([C@@H]2O[C@H](COP(=O)([O-])OP(=O)([O-])OC[C@H]3O[C@@H](N4C=NC5=C4N=CN=C5N)[C@H](OP(=O)([O-])[O-])[C@@H]3O)[C@@H](O)[C@H]2O)C=CC1
- tetra-methyl-lignoceric-acid (MNXM12987; seedM:cpd16977)
- CO2 (MNXM13; chebi:16526), CO2, charge 0, SMILES O=C=O
- NADP(+) (MNXM5; chebi:58349), C21H25N7O17P3, charge -3, SMILES NC(=O)C1=CC=C[N+]([C@@H]2O[C@H](COP(=O)([O-])OP(=O)([O-])OC[C@H]3O[C@@H](N4C=NC5=C4N=CN=C5N)[C@H](OP(=O)([O-])[O-])[C@@H]3O)[C@@H](O)[C@H]2O)=C1
- CoA (MNXM727276; chebi:57287), C21H32N7O16P3S, charge -4, SMILES CC(C)(COP(=O)([O-])OP(=O)([O-])OC[C@H]1O[C@@H](N2C=NC3=C2N=CN=C3N)[C@H](O)[C@@H]1OP(=O)([O-])[O-])[C@@H](O)C(=O)NCCC(=O)NCCS
- H2O (WATER; mnx:WATER), H2O, charge 0, SMILES [H]O[H]

The same reaction in each source database:
- ModelSEED rxn13473 (fatty-acid-synthase---tri-methyl-lignoceric-acid; FASm2201): 2 NADPH + 3 H+ + D-methylmalonyl-CoA + tri-methyl behenic acid = H2O + 2 NADP + CoA + CO2 + tetra-methyl-lignoceric-acid
